Anaerobic Respiration (MetaCyc pathway class)

ModelSEED biochemistry holds 109 reactions in this class.

Broader classes: ; Generation of Precursor Metabolite and Energy

Narrower classes: Dissimilatory Sulfate Reduction

Pathways whose reactions all fall in this class (43):
- acetate and ATP formation from acetyl-CoA I (2 reactions)
- ammonia oxidation I (aerobic) (3 reactions)
- ammonia oxidation II (anaerobic) (5 reactions)
- ammonia oxidation IV (autotrophic ammonia oxidizers) (4 reactions)
- arsenate reduction (respiratory) (1 reactions)
- chlorate reduction (2 reactions)
- dissimilatory sulfate reduction I (to hydrogen sufide)) (4 reactions)
- dissimilatory sulfate reduction II (to thiosulfate) (6 reactions)
- formate to dimethyl sulfoxide electron transfer (2 reactions)
- formate to nitrite electron transfer (2 reactions)
- formate to trimethylamine N-oxide electron transfer (2 reactions)
- glycerol-3-phosphate to fumarate electron transfer (2 reactions)
- hydrogen to dimethyl sulfoxide electron transfer (2 reactions)
- hydrogen to fumarate electron transfer (2 reactions)
- hydrogen to trimethylamine N-oxide electron transfer (2 reactions)
- Methanogenesis (51 reactions)
- methanogenesis from acetate (9 reactions)
- methanogenesis from dimethylamine (4 reactions)
- methanogenesis from dimethylsulfide (4 reactions)
- methanogenesis from H2 and CO2 (9 reactions)
- methanogenesis from methanethiol (4 reactions)
- methanogenesis from methanol (4 reactions)
- methanogenesis from methylamine (4 reactions)
- methanogenesis from methylthiopropanoate (4 reactions)
- methanogenesis from tetramethylammonium (4 reactions)
- methanogenesis from trimethylamine (4 reactions)
- methyl-coenzyme M oxidation to CO2 (7 reactions)
- methyl-coenzyme M reduction to methane (1 reactions)
- NADH to dimethyl sulfoxide electron transfer (3 reactions)
- NADH to fumarate electron transfer (3 reactions)
- NADH to trimethylamine N-oxide electron transfer (3 reactions)
- nitrate reduction I (denitrification) (10 reactions)
- nitrate reduction III (dissimilatory) (2 reactions)
- nitrate reduction IV (dissimilatory) (3 reactions)
- nitrate reduction IX (dissimilatory) (2 reactions)
- nitrate reduction VII (denitrification) (10 reactions)
- nitrate reduction VIII (dissimilatory) (3 reactions)
- nitrate reduction VIIIb (dissimilatory) (5 reactions)
- nitrate reduction X (dissimilatory, periplasmic) (10 reactions)
- nitrifier denitrification (7 reactions)
- perchlorate reduction (3 reactions)
- sulfite oxidation III (2 reactions)
- superpathway of methanogenesis (35 reactions)